Organism: Mus musculus
Source: PhosphoSitePlus regulatory sites

Modified sites with a known effect (2):
- T794 phosphorylation: LHRRRTFtYQSGSGE | function: molecular association, regulation | protein binding: RAC1 (induced) | note: angiogenesis and vascular morphogenesis | PMID 26436659
- Y1113 phosphorylation: MLEARKAyVNMSLFE | function: molecular association, regulation | process: transcription, altered | protein binding: PIK3R1 (induced) | PMID 11865050

Protein: Tie1 (tyrosine kinase with immunoglobulin-like and EGF-like domains 1)
Protein type: EC 2.7.10.1; KINASE; Kinase, protein; Membrane protein, integral; Protein kinase, TK; Protein kinase, tyrosine (receptor)
UniProt: Q06806
